Organism: not recorded
EC: 3.5.3.22

Reactions catalysed
Guanidinoproclavaminic acid + Water <=> Proclavaminic acid + Urea

Enzyme or complex: Proclavaminate amidinohydrolase (pah2, UniProt B5GLC8)